Organism: Caldanaerobacter subterraneus subsp. tengcongensis (strain DSM 15242 / JCM 11007 / NBRC 100824 / MB4) (Thermoanaerobacter tengcongensis)

Sub-pathway: D-glyceraldehyde 3-phosphate and beta-D-fructose 6-phosphate from D-ribose 5-phosphate and D-xylulose 5-phosphate (non-oxidative stage)
Step 2 of 3: Transaldolase, gene tal (TTE1918), UniProt Q8R8S6, EC 2.2.1.2
  D-sedoheptulose 7-phosphate + D-glyceraldehyde 3-phosphate = D-erythrose 4-phosphate + beta-D-fructose 6-phosphate [RHEA:17053]
  Location: Cytoplasm
  Function: Transaldolase involved in the non-oxidative phase in the pentose phosphate pathway. Catalyzes the reversible conversion of sedoheptulose-7-phosphate and D-glyceraldehyde 3-phosphate into erythrose-4-phosphate and beta-D-fructose 6-phosphate. Transaldolase is important for the balance of metabolites in the pentose-phosphate pathway.
  Evidence for the pathway: by sequence model

Pathway: pentose phosphate pathway (carbohydrate degradation) in Caldanaerobacter subterraneus subsp. tengcongensis (strain DSM 15242 / JCM 11007 / NBRC 100824 / MB4) (Thermoanaerobacter tengcongensis).
